SynGO synapse annotation of Rab11a
Organism: Rattus norvegicus
Type: Gene Ontology causal activity model
Rationale: RAB11A was detected in SV biochemical fractions, and enriched as compared to the P2 fraction.. Experimental description: M&M: "Brain Synaptosomes and SV Purifications. Synaptosomes (P2') and SVs were purified from whole brain of 4- to 6-wk-old Sprague-Dawley rats following the same protocols used in ref. 2 and previously described in ref. 34 for SV, and in ref. 4 for P2'."
Gene products: Rab11a

Annotated activities:
1. activity of Rab11a [cell fractionation, mass spectrometry: PMID 33376223]
   occurs in: synaptic vesicle membrane [PMID 33376223]